MRPS9 (Homo sapiens): relations recorded in Comparative Toxicogenomics Database
Pathway Commons computed the links between genes from records about chemicals. Many just mean that two genes share a chemical or a treatment in the cited papers.

MRPS9 has its state changed by AQP7 [PMID 11972053, 32406909]; AQP9 [PMID 11972053, 19341753, 32406909]; AS3MT [PMID 28537708, 32406909]; CTSL [PMID 23968587, 32406909]; GSTO1 [PMID 16930657, 32406909]; PNP [PMID 12928150, 19248796, 32406909]; SLCO1B1 [PMID 16479312, 32406909].
MRPS9 is affected by Resveratrol [PMID 23557933]; all-trans-retinoic acid [PMID 33167477]; arsenite(3-) [PMID 32406909]; benzo[a]pyrene [PMID 27901495]; bisphenol F [PMID 34186270]; cadmium dichloride [PMID 24527689]; desferrioxamine B [PMID 19515424]; ferric ammonium citrate [PMID 19515424]; fulvestrant [PMID 31601247]; ivermectin [PMID 32959892]; paracetamol [PMID 25704631, 29067470, 31059760]; ribonucleotide; rotenone [PMID 18191903]; valproic acid [PMID 25979313].
MRPS9 is in a complex with G3BP1.